HAD
Organism: Homo sapiens
Source: Phosphatome, fold

Members (45):
- CTDP1, CTDSP1, CTDSPL, CTDSPL2, ENOPH1, EPHX2, EYA1, EYA2, EYA3, EYA4, HDHD2, HDHD3, HDHD5, LHPP, LPIN1, LPIN2, LPIN3, MDP1, NANP, NT5C, NT5C1A, NT5C1B, NT5C2, NT5C3A, NT5C3B, NT5DC1, NT5DC2, NT5DC3, NT5DC4, NT5M, PDXP, PGP, PHOSPHO1, PHOSPHO2, PMM1, PMM2, PNKP, PSPH, PUDP, SCP2, SCPEP1, SYCP1, SYCP3, TIMM50, UBLCP1